Relations of Homo sapiens PKD1P5 in Comparative Toxicogenomics Database, through Pathway Commons

PKD1P5 is affected by aristolochic acid A [PMID 33212167]; sodium arsenite [PMID 34032870].